Pathway: dTTP biosynthesis
Organism: Streptococcus pyogenes serotype M12 (strain MGAS2096)

Class: Pyrimidine metabolism

Member: Thymidylate synthase, gene thyA (MGAS2096_Spy0760), UniProt Q1JC96, EC 2.1.1.45
  dUMP + (6R)-5,10-methylene-5,6,7,8-tetrahydrofolate = 7,8-dihydrofolate + dTMP [RHEA:12104]
  Location: Cytoplasm
  Evidence for the pathway: by sequence model
